Curated chemical-gene interactions, Comparative Toxicogenomics Database
Organism: Bos taurus

Effects on cell and tissue processes:
- [22-hydroxycholesterol results in decreased xenobiotic metabolic process] which results in decreased metabolism of the compound, in Adrenal Cortex, Mitochondria (PMID 24382416)

Compound: Ergocalciferols (MeSH D004872)
